CPNE7 (copine VII)
Signalling relations curated in SPIKE. Organism: Homo sapiens.

Interacts with: CALCOCO2 (Y2H) [PMID 16189514, 17145710]